Reaction: Spike glycoprotein + m336 diabody-pep <-> Receptor-inhibitor complex (SABIO-RK)

Middle East respiratory syndrome-related coronavirus: enzyme, S (K9N5Q8). Source: Engineering a Novel Antibody-Peptide Bispecific Fusion Protein Against MERS-CoV (PMID 31690009).
  - m336 diabody-pep + Spike glycoprotein => Receptor-inhibitor complex